Nelfa (MGI:MGI:1346098)
GO-CAM causal activity model. Organism: Mus musculus.

Annotated activities:
- Nelfa has chromatin binding [PMID 21670248]
- Nelfa acts causally upstream of or within negative regulation of transcription elongation by RNA polymerase II [PMID 21670248]
Other statements:
- Nelfa (located in nucleus) [PMID 19796622]